A compound

## Properties
* Formula: C18H26O3
* Exact mass: 290.1882
* Mol weight: 290.40

This compound is ML-236C.
KEGG compound C14043

## Cross-references
* CAS: 58889-18-2
* PubChem: 7846935
* ChEBI: 34828
* KNApSAcK: C00018117
* J-GLOBAL: J14.713C
